Organism: Saccharomyces cerevisiae S288C
Assembly: Heterodimer

Components:
GTP (CHEBI:15996)
HBS1 (Elongation factor 1 alpha-like protein, UniProt P32769), 1 copy
DOM34 (Protein DOM34, UniProt P33309), 1 copy

PDB structures: 3izq
EMDB maps: 1811, EMD-1811
Evidence: physical interaction evidence used in manual assertion (ECO:0000353); intact:EBI-2215556
References: PMID 11909951, PMID 21623367, PMID 20947765, PMID 24424461

Complex: DOM34-HBS1 ribosome dissociation complex
Complex Portal accession: CPX-465

Mediates dissociation of inactive 80S ribosomes associated in a non-translating, inactive pool, for example following stress-induced global shut-down of translation. Binds to the ribosomal A site. GTP hydrolysis, dissociation of HBS1 and accommodation of DOM34 in the ribosome, results in the binding of RLI1 (Q03195) followed by ATP-dependent subunit dissociation. Also plays a role in RNA quality control in No-Go decay, releasing ribosomes that are stalled at the 3'-end of mRNAs lacking a termination codon.

Gene Ontology: ribosome binding (GO:0043022); GTPase activity (GO:0003924); rescue of stalled ribosome (GO:0072344); nuclear-transcribed mRNA catabolic process, no-go decay (GO:0070966); positive regulation of translational initiation (GO:0045948); Dom34-Hbs1 complex (GO:1990533); ribosome disassembly (GO:0032790)